# Ras-related GTP-binding protein C (gene RRAGC, UniProt Q9HB90, HMDBP08567, locus 1p34); also called GTPase-interacting protein 2, Rag C, RagC, TIB929

Organism: Homo sapiens
EC: 3.6.5.-
Location: Nucleus; Cytoplasm
General function: Involved in GTP binding
Specific function: Has guanine nucleotide-binding activity but weak intrinsic GTPase activity
Domains: Gtr1_RagA (PF04670)

## Associated metabolites
Guanosine triphosphate; Guanosine diphosphate; Guanosine monophosphate

## Gene Ontology
Component: cytoplasm; nucleus; intracellular membrane-bounded organelle; membrane-bounded organelle; organelle; intracellular part; cell part
Function: gtp binding; guanyl ribonucleotide binding; guanyl nucleotide binding; binding; nucleotide binding; purine nucleotide binding

## References
PMID 14702039, PMID 15489334, PMID 16710414, PMID 19690332, PMID 19413330, PMID 14660641, PMID 11073942, PMID 11145883